Automatic matches of the figure's words to Homo sapiens gene names (unchecked): SGCB, YY1AP1, LAT, DMD

Caption: ICD, intercalated disc.(Left side) Hippo signaling is low. YAP phosphorylation and YAP binding to the DGC is reduced.YAP-TEAD promote the transcription of target genes including Sgcδ and α-catenin.YAP-TEAD promote DGC assembly by promoting the expression of the core component Sgcδ.The ICD is immature in neonatal cardiomyocytes. Yap promotes the expression of the ICD component α3-catenin.(Right side) Hippo signaling is high. YAP phosphorylation and YAP binding to the DGC is increased.YAP-TEAD transcription-activating activity is reduced.The DGC sequesters phosphorylated YAP through an interaction involving the PPxY motif of DAG1.The ICD is mature in adult cardiomyocytes. YAP is incorporated into the ICD independent of Hippo through α-catenin binding.
Paper: Dystrophin Glycoprotein Complex Sequesters Yap to Inhibit Cardiomyocyte Proliferation. Yuka Morikawa, et al. Nature. 2017 Jul 13;547(7662):227-231. PMC5528853, F10
Pathway figure: Dystrophin Glycoprotein Complex Sequesters Yap to Inhibit Cardiomyocyte Proliferation
